Il20rb+Il22ra1
Organism: Mus musculus

Ligands in cell-cell communication lists:
- Il20 (Interleukin-20): listed by LIANA mouse consensus
- Il24 (Interleukin-24): listed by LIANA mouse consensus